Physiological and metabolic analyses provide insight into soybean seed resistance to fusarium fujikuroi causing seed decay
Physiological and metabolic analyses provide insight into soybean seed resistance to fusarium fujikuroi causing seed decay. Xiaoli Chang, et al. Front Plant Sci. 2022;13:993519. PMC9630849, F8

Change model of the key metabolites in the isoflavone biosynthesis pathway. Gray box means undetected or changed metabolites at the indicated time points; the red box indicates the upregulated differential metabolites, and the blue box stands for the downregulated differential metabolites.
